Caption: The disruption in the functional circuit in Huntington’s disease. Cerebral cortex atrophy and loss of the indirect pathway leads to more motor output and results in the choreiform movements seen in HD. Green arrows signify glutamatergic excitatory neurons and red arrows signify GABA expressing inhibitory neurons. enk, enkephalin; SP, Substance P; GPe, globus pallidus, external segment; GPi, globus pallidus, internal segment; SNc, substantia nigra pars compacta; SNr, substantia nigra pars reticulata; STN, subthalamic nucleus; VA/VL, ventral anterior/ventral lateral nucleus of the thalamus; D1r, D1 dopaminergic Gs coupled receptor; D2r dopaminergic Gi coupled receptor. Adapted from ().
Paper: Enriched Environment and Exercise Enhance Stem Cell Therapy for Stroke, Parkinson’s Disease, and Huntington’s Disease. Reed Berlet, et al. Front Cell Dev Biol. 2022;10:798826. PMC8927702, F2
Pathway figure: Enriched Environment and Exercise Enhance Stem Cell Therapy for Stroke, Parkinson’s Disease, and Huntington’s Disease
